eif4g2b (ZFIN:ZDB-GENE-030131-6550)
Organism: Danio rerio
Type: Gene Ontology causal activity model

Annotated activities:
- eif4g2b acts causally upstream of or within mesoderm development [genetic interaction: PMID 17237356]